MNXR205482: reaction in the MetaNetX namespace

Reaction: 3-hydroxytridecanoyl-CoA = Tridec-2-enoyl-CoA + H2O
Mass and charge balanced.

The same reaction in each source database:
- VMH HMR_3187: Water + (2E)-Tridecenoyl Coenzyme A => 3-Hydroxytridecanoyl Coenzyme A
